7,9,12-Decaketide intermediate 2
KEGG compound C18331

Properties
- Formula: C20H23O10SR

Reactions
- 7,9,12-Decaketide intermediate 1 + NADPH + H+ <=> 7,9,12-Decaketide intermediate 2 + NADP+ (R09263, EC 1.1.1.-)
- 7,9,12-Decaketide intermediate 2 <=> 7,9,12-Decaketide intermediate 3 + 2 H2O (R09266, EC 4.2.1.-)

Pathways
- Biosynthesis of type II polyketide backbone (map01056)
- Metabolic pathways (map01100)
- Biosynthesis of secondary metabolites (map01110)

Modules
- Type II polyketide backbone biosynthesis, acyl-CoA + malonyl-CoA => polyketide (M00778)

Comment
- Generic compound in reaction hierarchy

Cross-references
- PubChem: 124489005
- ChEBI: 81677
